Pathway figure: Nature's marvels endowed in gaseous molecules I: Carbon monoxide and its physiological and therapeutic roles
Paper: Nature's marvels endowed in gaseous molecules I: Carbon monoxide and its physiological and therapeutic roles. Xiaoxiao Yang, et al. Acta Pharm Sin B. 2021 Jun;11(6):1434-1445. PMC8245769, F1
Automatic matches of the figure's words to Homo sapiens gene names (unchecked): NPAS2, CBS, PER2

Caption: The Yin and Yang of CO. The left side (Yang) showcases the beneficial effects of CO and the top circle shows some of CO's therapeutic indications, either therapeutically delivered or endogenously produced through heme degradation by heme oxygenase (HO). The left side lists some of known CO's pharmacological targets (+positive modulation; –negative modulation). The right side (Yin) highlights the toxic consequences of high-level exposure to CO-containing products from various sources. The higher binding affinity of CO over O2 to respiratory hemeproteins such as hemoglobin, myoglobin, and neuroglobin compromises their ability to transport and store oxygen, leading to hypoxia and asphyxia. Persistent mitochondria dysfunction caused by cytochrome inhibition and disruption of NO signaling pathway by nitric oxide synthase inhibition also contributes to CO's toxicity in the central nervous system and cardiac system ( persistent inhibition).
